MNXR117805: [Co(II) methylated amine-specific corrinoid protein] reductase

Reaction: a reduced one electron carrier (MNXM1134311) + ATP (MNXM3) + a [Co(II) dimethylamine-specific corrinoid protein] (MNXM731330) + H2O (WATER) = ADP (MNXM40333) + a [Co(I) dimethylamine-specific corrinoid protein] (MNXM8885) + Acceptor (MNXM8975) + phosphate (MNXM9)
Not balanced or not checked.
Compounds:
- a reduced one electron carrier (MNXM1134311; metacycM:Donor-H1), H4*, charge 0, SMILES [H][*]([H])([H])[H]
- ATP (MNXM3; chebi:30616), C10H12N5O13P3, charge -4, SMILES NC1=NC=NC2=C1N=CN2[C@@H]1O[C@H](COP(=O)([O-])OP(=O)([O-])OP(=O)([O-])[O-])[C@@H](O)[C@H]1O
- a [Co(II) dimethylamine-specific corrinoid protein] (MNXM731330; metacycM:Co2-MtbC-Proteins), C54H79CoN14O9*2, charge 1, SMILES [*]N[C@@H](CC1=CNC=[N+]1[Co-3]123N4C5=C(C)C6=[N+]1C(=CC1=[N+]2C(=C(C)C2=[N+]3[C@@](C)([C@H]4[C@H](CC(N)=O)[C@@]5(C)CCC(=O)NC[C@@H](C)O)[C@@](C)(CC(N)=O)[C@@H]2CCC(N)=O)[C@@](C)(CC(N)=O)[C@@H]1CCC(N)=O)C(C)(C)[C@@H]6CCC(N)=O)C([*])=O
- H2O (WATER; mnx:WATER), H2O, charge 0, SMILES [H]O[H]
- ADP (MNXM40333; chebi:456216), C10H12N5O10P2, charge -3, SMILES NC1=NC=NC2=C1N=CN2[C@@H]1O[C@H](COP(=O)([O-])OP(=O)([O-])[O-])[C@@H](O)[C@H]1O
- a [Co(I) dimethylamine-specific corrinoid protein] (MNXM8885; metacycM:MtbC-Proteins), C54H79CoN14O9*2, charge 0, SMILES [*]N[C@@H](CC1=CNC=[N+]1[Co-4]123N4C5=C(C)C6=[N+]1C(=CC1=[N+]2C(=C(C)C2=[N+]3[C@@](C)([C@H]4[C@H](CC(N)=O)[C@@]5(C)CCC(=O)NC[C@@H](C)O)[C@@](C)(CC(N)=O)[C@@H]2CCC(N)=O)[C@@](C)(CC(N)=O)[C@@H]1CCC(N)=O)C(C)(C)[C@@H]6CCC(N)=O)C([*])=O
- Acceptor (MNXM8975; keggC:C00028)
- phosphate (MNXM9; chebi:43474), HO4P, charge -2, SMILES [H]OP(=O)([O-])[O-]
EC numbers: 1.16.99.1 ([Co(II) methylated amine-specific corrinoid protein] reductase)

The same reaction in each source database:
- MetaCyc RXN-12916: a [Co(II) dimethylamine-specific corrinoid protein] + a reduced one electron carrier + ATP + H2O => a [Co(I) dimethylamine-specific corrinoid protein] + an oxidized electron carrier + ADP + phosphate + 2 H+
